(4S)-4-Hydroxy-L-isoleucine (cpd31361) in ModelSEED biochemistry

formula C6H13NO3, charge 0, mass 147.0895; SMILES C[C@@H]([C@H](C)O)[C@H]([NH3+])C(=O)[O-]; InChIKey OSCCDBFHNMXNME-YUPRTTJUSA-N

Synonyms: (2S,3R,4S)-4-hydroxyisoleucine; (2S,3R,4S)-4-hydroxy-L-isoleucine; 2-ammonio-2,3,5-trideoxy-3-methyl-L-ribonate; 2-azaniumyl-2,3,5-trideoxy-3-methyl-L-ribonate; Hydroxyisoleucine

KEGG C20802; MetaCyc CPD-14635; ChEBI 78247

Formed in:
- O2 + 2-Oxoglutarate + L-Isoleucine => CO2 + Succinate + (4S)-4-Hydroxy-L-isoleucine (rxn40457, EC 1.14.11.45)
Consumed in:
- NAD + (4S)-4-Hydroxy-L-isoleucine <=> NADH + H+ + (2S,3R)-2-amino-3-methyl-4-ketopentanoate (rxn47862)